Fatty acid desaturase 2 (FADS2, UniProt O95864)

Organism: Homo sapiens
EC: 1.14.19.-

Function
Component of a lipid metabolic pathway that catalyzes biosynthesis of highly unsaturated fatty acids (HUFA) from precursor essential polyunsaturated fatty acids (PUFA) linoleic acid (LA) (18:2n-6) and alpha-linolenic acid (ALA) (18:3n-3). Catalyzes the first and rate limiting step in this pathway which is the desaturation of LA (18:2n-6) and ALA (18:3n-3) into gamma- linoleic acid (GLA) (18:3n-6) and stearidonic acid (18:4n-3) respectively and other desaturation steps. Highly unsaturated fatty acids (HUFA) play pivotal roles in many biological functions. It catalizes as well the introduction of a cis double bond in palmitate to produce the mono-unsaturated fatty acid sapienate, the most abundant fatty acid in sebum

Reactions catalysed
α-Linolenic acid => Stearidonic acid
Linoleic acid => γ-Linolenic acid
Tetracosapentaenoic acid (24:5n-3) => Tetracosahexaenoic acid
Tetracosatetraenoic acid (24:4n-6) => Tetracosapentaenoic acid (24:5n-6)